Ortholog: E3 ubiquitin-protein ligase RNF182
KEGG ortholog K11983
Symbol: RNF182
EC: 2.3.2.27

[Functional classification]
  KEGG Orthology (KO) > Brite Hierarchies > Protein families: genetic information processing > Ubiquitin system
  Enzymes > 2. Transferases > 2.3  Acyltransferases > 2.3.2  Aminoacyltransferases > 2.3.2.27  RING-type E3 ubiquitin transferase
  Ubiquitin system > Ubiquitin ligases (E3) > Single Ring-finger type E3 > Other single Ring-finger type E3

[Genes in model organisms]
  Homo sapiens (human): RNF182
  Mus musculus (house mouse): Rnf182
  Rattus norvegicus (rat): Rnf182
  Danio rerio (zebrafish): zgc:165481, rnf182, 797048

[References]
  Liu QY et al. A novel brain-enriched E3 ubiquitin ligase RNF182 is up regulated in the brains of Alzheimer's patients and targets ATP6V0C for degradation. Mol Neurodegener 3:4 (2008) PMID:18298843
